S-(1,2-dichlorovinyl)cysteine (part 19 of 20)
Homo sapiens, Comparative Toxicogenomics Database, MeSH C039961

- [S-(1,2-dichlorovinyl)cysteine co-treated with Lipopolysaccharides] results in increased expression of TMPRSS11F mRNA (PMID 35811015)
- [S-(1,2-dichlorovinyl)cysteine affects the susceptibility to Lipopolysaccharides] which results in increased expression of TMPRSS11GP mRNA (PMID 35811015)
- [S-(1,2-dichlorovinyl)cysteine affects the susceptibility to Lipopolysaccharides] which results in increased expression of TMPRSS15 mRNA (PMID 35811015)
- [S-(1,2-dichlorovinyl)cysteine co-treated with Lipopolysaccharides] results in increased expression of TMPRSS15 mRNA (PMID 35811015)
- [S-(1,2-dichlorovinyl)cysteine co-treated with Lipopolysaccharides] results in increased expression of TMPRSS5 mRNA (PMID 35811015)
- [S-(1,2-dichlorovinyl)cysteine affects the susceptibility to Lipopolysaccharides] which results in increased expression of TMPRSS6 mRNA (PMID 35811015)
- [S-(1,2-dichlorovinyl)cysteine affects the susceptibility to Lipopolysaccharides] which results in increased expression of TMT1B mRNA (PMID 35811015)
- [S-(1,2-dichlorovinyl)cysteine co-treated with Lipopolysaccharides] results in increased expression of TNC mRNA (PMID 35811015)
- S-(1,2-dichlorovinyl)cysteine inhibits the reaction [Lipopolysaccharides results in increased expression of TNC mRNA] (PMID 35811015)
- [S-(1,2-dichlorovinyl)cysteine co-treated with Lipopolysaccharides] results in increased expression of TNF mRNA (PMID 35811015)
- S-(1,2-dichlorovinyl)cysteine inhibits the reaction [Lipopolysaccharides results in increased expression of TNF mRNA] (PMID 35811015)
- S-(1,2-dichlorovinyl)cysteine inhibits the reaction [Lipopolysaccharides results in increased secretion of TNF protein] (PMID 35811015)
- [S-(1,2-dichlorovinyl)cysteine affects the susceptibility to Lipopolysaccharides] which results in increased expression of TNFAIP2 mRNA (PMID 35811015)
- [S-(1,2-dichlorovinyl)cysteine co-treated with Lipopolysaccharides] results in increased expression of TNFAIP2 mRNA (PMID 35811015)
- [S-(1,2-dichlorovinyl)cysteine affects the susceptibility to Lipopolysaccharides] which results in increased expression of TNFAIP3 mRNA (PMID 35811015)
- [S-(1,2-dichlorovinyl)cysteine co-treated with Lipopolysaccharides] results in increased expression of TNFAIP3 mRNA (PMID 35811015)
- [S-(1,2-dichlorovinyl)cysteine affects the susceptibility to Lipopolysaccharides] which results in increased expression of TNFAIP6 mRNA (PMID 35811015)
- [S-(1,2-dichlorovinyl)cysteine co-treated with Lipopolysaccharides] results in increased expression of TNFAIP6 mRNA (PMID 35811015)
- [S-(1,2-dichlorovinyl)cysteine affects the susceptibility to Lipopolysaccharides] which results in increased expression of TNFAIP8 mRNA (PMID 35811015)
- [S-(1,2-dichlorovinyl)cysteine co-treated with Lipopolysaccharides] results in increased expression of TNFAIP8 mRNA (PMID 35811015)
- [S-(1,2-dichlorovinyl)cysteine co-treated with Lipopolysaccharides] results in decreased expression of TNFAIP8L3 mRNA (PMID 35811015)
- S-(1,2-dichlorovinyl)cysteine promotes the reaction [Lipopolysaccharides results in decreased expression of TNFAIP8L3 mRNA] (PMID 35811015)
- [S-(1,2-dichlorovinyl)cysteine affects the susceptibility to Lipopolysaccharides] which results in increased expression of TNFRSF10B mRNA (PMID 35811015)
- [S-(1,2-dichlorovinyl)cysteine affects the susceptibility to Lipopolysaccharides] which results in increased expression of TNFRSF11A mRNA (PMID 35811015)
- [S-(1,2-dichlorovinyl)cysteine co-treated with Lipopolysaccharides] results in decreased expression of TNFRSF11A mRNA (PMID 35811015)
- [S-(1,2-dichlorovinyl)cysteine affects the susceptibility to Lipopolysaccharides] which results in increased expression of TNFRSF18 mRNA (PMID 35811015)
- [S-(1,2-dichlorovinyl)cysteine co-treated with Lipopolysaccharides] results in increased expression of TNFRSF18 mRNA (PMID 35811015)
- [S-(1,2-dichlorovinyl)cysteine affects the susceptibility to Lipopolysaccharides] which results in increased expression of TNFRSF9 mRNA (PMID 35811015)
- [S-(1,2-dichlorovinyl)cysteine co-treated with Lipopolysaccharides] results in increased expression of TNFRSF9 mRNA (PMID 35811015)
- S-(1,2-dichlorovinyl)cysteine inhibits the reaction [Lipopolysaccharides results in increased expression of TNFSF10 mRNA] (PMID 35811015)
- [S-(1,2-dichlorovinyl)cysteine affects the susceptibility to Lipopolysaccharides] which results in increased expression of TNFSF11 mRNA (PMID 35811015)
- [S-(1,2-dichlorovinyl)cysteine co-treated with Lipopolysaccharides] results in decreased expression of TNFSF11 mRNA (PMID 35811015)
- S-(1,2-dichlorovinyl)cysteine inhibits the reaction [Lipopolysaccharides results in increased expression of TNFSF13B mRNA] (PMID 35811015)
- [S-(1,2-dichlorovinyl)cysteine co-treated with Lipopolysaccharides] results in decreased expression of TNFSF14 mRNA (PMID 35811015)
- S-(1,2-dichlorovinyl)cysteine inhibits the reaction [Lipopolysaccharides results in increased expression of TNFSF15 mRNA] (PMID 35811015)
- [S-(1,2-dichlorovinyl)cysteine affects the susceptibility to Lipopolysaccharides] which results in increased expression of TNFSF8 mRNA (PMID 35811015)
- [S-(1,2-dichlorovinyl)cysteine co-treated with Lipopolysaccharides] results in increased expression of TNFSF8 mRNA (PMID 35811015)
- [S-(1,2-dichlorovinyl)cysteine affects the susceptibility to Lipopolysaccharides] which results in increased expression of TNFSF9 mRNA (PMID 35811015)
- [S-(1,2-dichlorovinyl)cysteine co-treated with Lipopolysaccharides] results in increased expression of TNFSF9 mRNA (PMID 35811015)
- [S-(1,2-dichlorovinyl)cysteine affects the susceptibility to Lipopolysaccharides] which results in increased expression of TNIP1 mRNA (PMID 35811015)
- [S-(1,2-dichlorovinyl)cysteine co-treated with Lipopolysaccharides] results in increased expression of TNIP1 mRNA (PMID 35811015)
- [S-(1,2-dichlorovinyl)cysteine affects the susceptibility to Lipopolysaccharides] which results in increased expression of TNIP3 mRNA (PMID 35811015)
- [S-(1,2-dichlorovinyl)cysteine co-treated with Lipopolysaccharides] results in increased expression of TNIP3 mRNA (PMID 35811015)
- [S-(1,2-dichlorovinyl)cysteine affects the susceptibility to Lipopolysaccharides] which results in increased expression of TNKS2-DT mRNA (PMID 35811015)
- [S-(1,2-dichlorovinyl)cysteine co-treated with Lipopolysaccharides] results in increased expression of TNPO1-DT mRNA (PMID 35811015)
- [S-(1,2-dichlorovinyl)cysteine co-treated with Lipopolysaccharides] results in decreased expression of TNS4 mRNA (PMID 35811015)
- [S-(1,2-dichlorovinyl)cysteine affects the susceptibility to Lipopolysaccharides] which results in increased expression of TOB1-AS1 mRNA (PMID 35811015)
- [S-(1,2-dichlorovinyl)cysteine affects the susceptibility to Lipopolysaccharides] which results in increased expression of TOLLIP-DT mRNA (PMID 35811015)
- [S-(1,2-dichlorovinyl)cysteine affects the susceptibility to Lipopolysaccharides] which results in increased expression of TOX2 mRNA (PMID 35811015)
- [S-(1,2-dichlorovinyl)cysteine co-treated with Lipopolysaccharides] results in decreased expression of TOX2 mRNA (PMID 35811015)
- [S-(1,2-dichlorovinyl)cysteine co-treated with Lipopolysaccharides] results in decreased expression of TP53I11 mRNA (PMID 35811015)
- [S-(1,2-dichlorovinyl)cysteine affects the susceptibility to Lipopolysaccharides] which results in increased expression of TP53INP2 mRNA (PMID 35811015)
- S-(1,2-dichlorovinyl)cysteine inhibits the reaction [Lipopolysaccharides results in increased expression of TP63 mRNA] (PMID 35811015)
- [S-(1,2-dichlorovinyl)cysteine affects the susceptibility to Lipopolysaccharides] which results in increased expression of TP73 mRNA (PMID 35811015)
- [S-(1,2-dichlorovinyl)cysteine co-treated with Lipopolysaccharides] results in decreased expression of TP73 mRNA (PMID 35811015)
- [S-(1,2-dichlorovinyl)cysteine co-treated with Lipopolysaccharides] results in decreased expression of TPM1 mRNA (PMID 35811015)
- [S-(1,2-dichlorovinyl)cysteine co-treated with Lipopolysaccharides] results in decreased expression of TPM2 mRNA (PMID 35811015)
- [S-(1,2-dichlorovinyl)cysteine affects the susceptibility to Lipopolysaccharides] which results in increased expression of TRAC mRNA (PMID 35811015)
- [S-(1,2-dichlorovinyl)cysteine co-treated with Lipopolysaccharides] results in decreased expression of TRAC mRNA (PMID 35811015)
- [S-(1,2-dichlorovinyl)cysteine affects the susceptibility to Lipopolysaccharides] which results in increased expression of TRAF1 mRNA (PMID 35811015)
- [S-(1,2-dichlorovinyl)cysteine co-treated with Lipopolysaccharides] results in increased expression of TRAF1 mRNA (PMID 35811015)
- [S-(1,2-dichlorovinyl)cysteine affects the susceptibility to Lipopolysaccharides] which results in increased expression of TRAF3IP2 mRNA (PMID 35811015)
- [S-(1,2-dichlorovinyl)cysteine affects the susceptibility to Lipopolysaccharides] which results in increased expression of TRAF3IP3 mRNA (PMID 35811015)
- [S-(1,2-dichlorovinyl)cysteine affects the susceptibility to Lipopolysaccharides] which results in increased expression of TRAJ1 mRNA (PMID 35811015)
- [S-(1,2-dichlorovinyl)cysteine affects the susceptibility to Lipopolysaccharides] which results in increased expression of TRAJ10 mRNA (PMID 35811015)
- [S-(1,2-dichlorovinyl)cysteine co-treated with Lipopolysaccharides] results in decreased expression of TRAJ10 mRNA (PMID 35811015)
- [S-(1,2-dichlorovinyl)cysteine affects the susceptibility to Lipopolysaccharides] which results in increased expression of TRAJ14 mRNA (PMID 35811015)
- [S-(1,2-dichlorovinyl)cysteine co-treated with Lipopolysaccharides] results in decreased expression of TRAJ14 mRNA (PMID 35811015)
- [S-(1,2-dichlorovinyl)cysteine affects the susceptibility to Lipopolysaccharides] which results in increased expression of TRAJ19 mRNA (PMID 35811015)
- [S-(1,2-dichlorovinyl)cysteine co-treated with Lipopolysaccharides] results in decreased expression of TRAJ19 mRNA (PMID 35811015)
- [S-(1,2-dichlorovinyl)cysteine co-treated with Lipopolysaccharides] results in decreased expression of TRAJ23 mRNA (PMID 35811015)
- [S-(1,2-dichlorovinyl)cysteine affects the susceptibility to Lipopolysaccharides] which results in increased expression of TRAJ6 mRNA (PMID 35811015)
- [S-(1,2-dichlorovinyl)cysteine co-treated with Lipopolysaccharides] results in decreased expression of TRAJ6 mRNA (PMID 35811015)
- [S-(1,2-dichlorovinyl)cysteine co-treated with Lipopolysaccharides] results in decreased expression of TRAM2 mRNA (PMID 35811015)
- [S-(1,2-dichlorovinyl)cysteine affects the susceptibility to Lipopolysaccharides] which results in increased expression of TRBV7-3 mRNA (PMID 35811015)
- [S-(1,2-dichlorovinyl)cysteine affects the susceptibility to Lipopolysaccharides] which results in increased expression of TRBV8-2 mRNA (PMID 35811015)
- [S-(1,2-dichlorovinyl)cysteine affects the susceptibility to Lipopolysaccharides] which results in increased expression of TRDC mRNA (PMID 35811015)
- [S-(1,2-dichlorovinyl)cysteine affects the susceptibility to Lipopolysaccharides] which results in increased expression of TRDN mRNA (PMID 35811015)
- [S-(1,2-dichlorovinyl)cysteine co-treated with Lipopolysaccharides] results in decreased expression of TRDN mRNA (PMID 35811015)
- [S-(1,2-dichlorovinyl)cysteine affects the susceptibility to Lipopolysaccharides] which results in increased expression of TREML2 mRNA (PMID 35811015)
- [S-(1,2-dichlorovinyl)cysteine co-treated with Lipopolysaccharides] results in decreased expression of TREML2 mRNA (PMID 35811015)
- [S-(1,2-dichlorovinyl)cysteine affects the susceptibility to Lipopolysaccharides] which results in increased expression of TREML3P mRNA (PMID 35811015)
- [S-(1,2-dichlorovinyl)cysteine co-treated with Lipopolysaccharides] results in increased expression of TREML3P mRNA (PMID 35811015)
- [S-(1,2-dichlorovinyl)cysteine affects the susceptibility to Lipopolysaccharides] which results in increased expression of TREML4 mRNA (PMID 35811015)
- [S-(1,2-dichlorovinyl)cysteine co-treated with Lipopolysaccharides] results in increased expression of TREML4 mRNA (PMID 35811015)
- [S-(1,2-dichlorovinyl)cysteine affects the susceptibility to Lipopolysaccharides] which results in increased expression of TRERF1 mRNA (PMID 35811015)
- [S-(1,2-dichlorovinyl)cysteine co-treated with Lipopolysaccharides] results in decreased expression of TRERF1 mRNA (PMID 35811015)
- [S-(1,2-dichlorovinyl)cysteine affects the susceptibility to Lipopolysaccharides] which results in increased expression of TRG-AS1 mRNA (PMID 35811015)
- [S-(1,2-dichlorovinyl)cysteine affects the susceptibility to Lipopolysaccharides] which results in increased expression of TRGV1 mRNA (PMID 35811015)
- [S-(1,2-dichlorovinyl)cysteine affects the susceptibility to Lipopolysaccharides] which results in increased expression of TRGV2 mRNA (PMID 35811015)
- [S-(1,2-dichlorovinyl)cysteine co-treated with Lipopolysaccharides] results in increased expression of TRGV2 mRNA (PMID 35811015)
- S-(1,2-dichlorovinyl)cysteine inhibits the reaction [Lipopolysaccharides results in decreased expression of TRGV6 mRNA] (PMID 35811015)
- [S-(1,2-dichlorovinyl)cysteine affects the susceptibility to Lipopolysaccharides] which results in increased expression of TRGV9 mRNA (PMID 35811015)
- [S-(1,2-dichlorovinyl)cysteine co-treated with Lipopolysaccharides] results in decreased expression of TRIB2 mRNA (PMID 35811015)
- [S-(1,2-dichlorovinyl)cysteine affects the susceptibility to Lipopolysaccharides] which results in increased expression of TRIM14 mRNA (PMID 35811015)
- [S-(1,2-dichlorovinyl)cysteine affects the susceptibility to Lipopolysaccharides] which results in increased expression of TRIM16L mRNA (PMID 35811015)
- [S-(1,2-dichlorovinyl)cysteine co-treated with Lipopolysaccharides] results in increased expression of TRIM16L mRNA (PMID 35811015)
- [S-(1,2-dichlorovinyl)cysteine affects the susceptibility to Lipopolysaccharides] which results in increased expression of TRIM2 mRNA (PMID 35811015)
- S-(1,2-dichlorovinyl)cysteine inhibits the reaction [Lipopolysaccharides results in increased expression of TRIM22 mRNA] (PMID 35811015)
- [S-(1,2-dichlorovinyl)cysteine affects the susceptibility to Lipopolysaccharides] which results in increased expression of TRIM25 mRNA (PMID 35811015)
- [S-(1,2-dichlorovinyl)cysteine affects the susceptibility to Lipopolysaccharides] which results in increased expression of TRIM31 mRNA (PMID 35811015)
- [S-(1,2-dichlorovinyl)cysteine affects the susceptibility to Lipopolysaccharides] which results in increased expression of TRIM36 mRNA (PMID 35811015)
- [S-(1,2-dichlorovinyl)cysteine co-treated with Lipopolysaccharides] results in increased expression of TRIM36 mRNA (PMID 35811015)
- [S-(1,2-dichlorovinyl)cysteine affects the susceptibility to Lipopolysaccharides] which results in increased expression of TRIM5 mRNA (PMID 35811015)
- S-(1,2-dichlorovinyl)cysteine inhibits the reaction [Lipopolysaccharides results in decreased expression of TRIM50 mRNA] (PMID 35811015)
- [S-(1,2-dichlorovinyl)cysteine affects the susceptibility to Lipopolysaccharides] which results in increased expression of TRIM58 mRNA (PMID 35811015)
- [S-(1,2-dichlorovinyl)cysteine co-treated with Lipopolysaccharides] results in decreased expression of TRIM58 mRNA (PMID 35811015)
- [S-(1,2-dichlorovinyl)cysteine affects the susceptibility to Lipopolysaccharides] which results in increased expression of TRIM69 mRNA (PMID 35811015)
- [S-(1,2-dichlorovinyl)cysteine affects the susceptibility to Lipopolysaccharides] which results in increased expression of TRIM72 mRNA (PMID 35811015)
- [S-(1,2-dichlorovinyl)cysteine affects the susceptibility to Lipopolysaccharides] which results in increased expression of TRIP10 mRNA (PMID 35811015)
- [S-(1,2-dichlorovinyl)cysteine affects the susceptibility to Lipopolysaccharides] which results in increased expression of TRMT61A mRNA (PMID 35811015)
- [S-(1,2-dichlorovinyl)cysteine co-treated with Lipopolysaccharides] results in decreased expression of TRNP1 mRNA (PMID 35811015)
- [S-(1,2-dichlorovinyl)cysteine affects the susceptibility to Lipopolysaccharides] which results in increased expression of TRPA1 mRNA (PMID 35811015)
- [S-(1,2-dichlorovinyl)cysteine co-treated with Lipopolysaccharides] results in increased expression of TRPA1 mRNA (PMID 35811015)
- S-(1,2-dichlorovinyl)cysteine inhibits the reaction [Lipopolysaccharides results in decreased expression of TRPC5OS mRNA] (PMID 35811015)
- [S-(1,2-dichlorovinyl)cysteine co-treated with Lipopolysaccharides] results in decreased expression of TRPC7-AS1 mRNA (PMID 35811015)
- [S-(1,2-dichlorovinyl)cysteine affects the susceptibility to Lipopolysaccharides] which results in increased expression of TRPM1 mRNA (PMID 35811015)
- [S-(1,2-dichlorovinyl)cysteine co-treated with Lipopolysaccharides] results in decreased expression of TRPV1 mRNA (PMID 35811015)
- [S-(1,2-dichlorovinyl)cysteine co-treated with Lipopolysaccharides] results in increased expression of TSACC mRNA (PMID 35811015)
- [S-(1,2-dichlorovinyl)cysteine co-treated with Lipopolysaccharides] results in increased expression of TSLP mRNA (PMID 35811015)
- S-(1,2-dichlorovinyl)cysteine inhibits the reaction [Lipopolysaccharides results in increased expression of TSLP mRNA] (PMID 35811015)
- [S-(1,2-dichlorovinyl)cysteine co-treated with Lipopolysaccharides] results in increased expression of TSPAN1 mRNA (PMID 35811015)
- [S-(1,2-dichlorovinyl)cysteine affects the susceptibility to Lipopolysaccharides] which results in increased expression of TSPAN11 mRNA (PMID 35811015)
- [S-(1,2-dichlorovinyl)cysteine co-treated with Lipopolysaccharides] results in decreased expression of TSPAN11 mRNA (PMID 35811015)
- [S-(1,2-dichlorovinyl)cysteine affects the susceptibility to Lipopolysaccharides] which results in increased expression of TSPAN14 mRNA (PMID 35811015)
- [S-(1,2-dichlorovinyl)cysteine co-treated with Lipopolysaccharides] results in decreased expression of TSPAN14 mRNA (PMID 35811015)
- [S-(1,2-dichlorovinyl)cysteine affects the susceptibility to Lipopolysaccharides] which results in increased expression of TSPAN18 mRNA (PMID 35811015)
- [S-(1,2-dichlorovinyl)cysteine co-treated with Lipopolysaccharides] results in decreased expression of TSPAN18 mRNA (PMID 35811015)
- [S-(1,2-dichlorovinyl)cysteine co-treated with Lipopolysaccharides] results in decreased expression of TSPAN9 mRNA (PMID 35811015)
- [S-(1,2-dichlorovinyl)cysteine affects the susceptibility to Lipopolysaccharides] which results in increased expression of TSPOAP1 mRNA (PMID 35811015)
- [S-(1,2-dichlorovinyl)cysteine co-treated with Lipopolysaccharides] results in increased expression of TSPOAP1 mRNA (PMID 35811015)
- [S-(1,2-dichlorovinyl)cysteine co-treated with Lipopolysaccharides] results in increased expression of TSSK4 mRNA (PMID 35811015)
- [S-(1,2-dichlorovinyl)cysteine affects the susceptibility to Lipopolysaccharides] which results in increased expression of TSTD3 mRNA (PMID 35811015)
- [S-(1,2-dichlorovinyl)cysteine affects the susceptibility to Lipopolysaccharides] which results in increased expression of TTBK1 mRNA (PMID 35811015)
- [S-(1,2-dichlorovinyl)cysteine co-treated with Lipopolysaccharides] results in increased expression of TTBK1 mRNA (PMID 35811015)
- [S-(1,2-dichlorovinyl)cysteine affects the susceptibility to Lipopolysaccharides] which results in increased expression of TTC3P1 mRNA (PMID 35811015)
- [S-(1,2-dichlorovinyl)cysteine co-treated with Lipopolysaccharides] results in increased expression of TTC4 mRNA (PMID 35811015)
- [S-(1,2-dichlorovinyl)cysteine affects the susceptibility to Lipopolysaccharides] which results in increased expression of TTC7A mRNA (PMID 35811015)
- [S-(1,2-dichlorovinyl)cysteine affects the susceptibility to Lipopolysaccharides] which results in increased expression of TTLL7 mRNA (PMID 35811015)
- [S-(1,2-dichlorovinyl)cysteine affects the susceptibility to Lipopolysaccharides] which results in increased expression of TTN mRNA (PMID 35811015)
- [S-(1,2-dichlorovinyl)cysteine co-treated with Lipopolysaccharides] results in increased expression of TTN mRNA (PMID 35811015)
- S-(1,2-dichlorovinyl)cysteine inhibits the reaction [Lipopolysaccharides results in increased expression of TTYH2 mRNA] (PMID 35811015)
- [S-(1,2-dichlorovinyl)cysteine affects the susceptibility to Lipopolysaccharides] which results in increased expression of TUBA1A mRNA (PMID 35811015)
- [S-(1,2-dichlorovinyl)cysteine affects the susceptibility to Lipopolysaccharides] which results in increased expression of TUBA3FP mRNA (PMID 35811015)
- [S-(1,2-dichlorovinyl)cysteine co-treated with Lipopolysaccharides] results in decreased expression of TUBA3FP mRNA (PMID 35811015)
- [S-(1,2-dichlorovinyl)cysteine affects the susceptibility to Lipopolysaccharides] which results in increased expression of TUBA4A mRNA (PMID 35811015)
- [S-(1,2-dichlorovinyl)cysteine affects the susceptibility to Lipopolysaccharides] which results in increased expression of TUBA8 mRNA (PMID 35811015)
- [S-(1,2-dichlorovinyl)cysteine co-treated with Lipopolysaccharides] results in decreased expression of TUBA8 mRNA (PMID 35811015)
- [S-(1,2-dichlorovinyl)cysteine affects the susceptibility to Lipopolysaccharides] which results in increased expression of TUBB2A mRNA (PMID 35811015)
- [S-(1,2-dichlorovinyl)cysteine co-treated with Lipopolysaccharides] results in increased expression of TUBB2B mRNA (PMID 35811015)
- S-(1,2-dichlorovinyl)cysteine inhibits the reaction [Lipopolysaccharides results in increased expression of TUBB2B mRNA] (PMID 35811015)
- [S-(1,2-dichlorovinyl)cysteine affects the susceptibility to Lipopolysaccharides] which results in increased expression of TUBB4A mRNA (PMID 35811015)
- [S-(1,2-dichlorovinyl)cysteine affects the susceptibility to Lipopolysaccharides] which results in increased expression of TWISTNB mRNA (PMID 35811015)
- [S-(1,2-dichlorovinyl)cysteine co-treated with Lipopolysaccharides] results in increased expression of TXNP6 mRNA (PMID 35811015)
- [S-(1,2-dichlorovinyl)cysteine co-treated with Lipopolysaccharides] results in increased expression of TXNRD1 mRNA (PMID 35811015)
- S-(1,2-dichlorovinyl)cysteine inhibits the reaction [Lipopolysaccharides results in increased expression of TYMP mRNA] (PMID 35811015)
- [S-(1,2-dichlorovinyl)cysteine affects the susceptibility to Lipopolysaccharides] which results in increased expression of UBE2E1-AS1 mRNA (PMID 35811015)
- [S-(1,2-dichlorovinyl)cysteine co-treated with Lipopolysaccharides] results in increased expression of UBE2E1-AS1 mRNA (PMID 35811015)
- [S-(1,2-dichlorovinyl)cysteine affects the susceptibility to Lipopolysaccharides] which results in increased expression of UBE2E2-DT mRNA (PMID 35811015)
- [S-(1,2-dichlorovinyl)cysteine co-treated with Lipopolysaccharides] results in increased expression of UBE2E2-DT mRNA (PMID 35811015)
- [S-(1,2-dichlorovinyl)cysteine affects the susceptibility to Lipopolysaccharides] which results in increased expression of UBQLNL mRNA (PMID 35811015)
- [S-(1,2-dichlorovinyl)cysteine affects the susceptibility to Lipopolysaccharides] which results in increased expression of UBXN10 mRNA (PMID 35811015)
- [S-(1,2-dichlorovinyl)cysteine co-treated with Lipopolysaccharides] results in decreased expression of UBXN10 mRNA (PMID 35811015)
- [S-(1,2-dichlorovinyl)cysteine affects the susceptibility to Lipopolysaccharides] which results in increased expression of UGT2B7 mRNA (PMID 35811015)
- [S-(1,2-dichlorovinyl)cysteine co-treated with Lipopolysaccharides] results in increased expression of UGT2B7 mRNA (PMID 35811015)
- [S-(1,2-dichlorovinyl)cysteine co-treated with Lipopolysaccharides] results in decreased expression of UMODL1 mRNA (PMID 35811015)
- [S-(1,2-dichlorovinyl)cysteine affects the susceptibility to Lipopolysaccharides] which results in increased expression of UMODL1-AS1 mRNA (PMID 35811015)
- [S-(1,2-dichlorovinyl)cysteine co-treated with Lipopolysaccharides] results in decreased expression of UMODL1-AS1 mRNA (PMID 35811015)
- [S-(1,2-dichlorovinyl)cysteine affects the susceptibility to Lipopolysaccharides] which results in increased expression of UNC5B-AS1 mRNA (PMID 35811015)
- S-(1,2-dichlorovinyl)cysteine inhibits the reaction [Lipopolysaccharides results in increased expression of UNC5C mRNA] (PMID 35811015)
- [S-(1,2-dichlorovinyl)cysteine affects the susceptibility to Lipopolysaccharides] which results in increased expression of UNC5D mRNA (PMID 35811015)
- [S-(1,2-dichlorovinyl)cysteine co-treated with Lipopolysaccharides] results in increased expression of UNC5D mRNA (PMID 35811015)
- [S-(1,2-dichlorovinyl)cysteine affects the susceptibility to Lipopolysaccharides] which results in increased expression of UNC80 mRNA (PMID 35811015)
- [S-(1,2-dichlorovinyl)cysteine co-treated with Lipopolysaccharides] results in increased expression of UNC80 mRNA (PMID 35811015)
- [S-(1,2-dichlorovinyl)cysteine affects the susceptibility to Lipopolysaccharides] which results in increased expression of UNKL mRNA (PMID 35811015)
- [S-(1,2-dichlorovinyl)cysteine co-treated with Lipopolysaccharides] results in increased expression of UNKL mRNA (PMID 35811015)
- [S-(1,2-dichlorovinyl)cysteine affects the susceptibility to Lipopolysaccharides] which results in increased expression of UPB1 mRNA (PMID 35811015)
- [S-(1,2-dichlorovinyl)cysteine co-treated with Lipopolysaccharides] results in increased expression of UPB1 mRNA (PMID 35811015)
- [S-(1,2-dichlorovinyl)cysteine affects the susceptibility to Lipopolysaccharides] which results in increased expression of UPK2 mRNA (PMID 35811015)
- [S-(1,2-dichlorovinyl)cysteine co-treated with Lipopolysaccharides] results in increased expression of UPK2 mRNA (PMID 35811015)
- [S-(1,2-dichlorovinyl)cysteine co-treated with Lipopolysaccharides] results in decreased expression of USH1C mRNA (PMID 35811015)
- [S-(1,2-dichlorovinyl)cysteine affects the susceptibility to Lipopolysaccharides] which results in increased expression of USP12 mRNA (PMID 35811015)
- [S-(1,2-dichlorovinyl)cysteine co-treated with Lipopolysaccharides] results in increased expression of USP12 mRNA (PMID 35811015)
- [S-(1,2-dichlorovinyl)cysteine affects the susceptibility to Lipopolysaccharides] which results in increased expression of USP12-DT mRNA (PMID 35811015)
- [S-(1,2-dichlorovinyl)cysteine affects the susceptibility to Lipopolysaccharides] which results in increased expression of USP12PX mRNA (PMID 35811015)
- [S-(1,2-dichlorovinyl)cysteine co-treated with Lipopolysaccharides] results in increased expression of USP12PX mRNA (PMID 35811015)
- [S-(1,2-dichlorovinyl)cysteine affects the susceptibility to Lipopolysaccharides] which results in increased expression of USP12PY mRNA (PMID 35811015)
- S-(1,2-dichlorovinyl)cysteine inhibits the reaction [Lipopolysaccharides results in increased expression of USP18 mRNA] (PMID 35811015)
- [S-(1,2-dichlorovinyl)cysteine affects the susceptibility to Lipopolysaccharides] which results in increased expression of USP2 mRNA (PMID 35811015)
- [S-(1,2-dichlorovinyl)cysteine co-treated with Lipopolysaccharides] results in decreased expression of USP2 mRNA (PMID 35811015)
- [S-(1,2-dichlorovinyl)cysteine affects the susceptibility to Lipopolysaccharides] which results in increased expression of USP41P mRNA (PMID 35811015)
- S-(1,2-dichlorovinyl)cysteine inhibits the reaction [Lipopolysaccharides results in decreased expression of USP9Y mRNA] (PMID 35811015)
- [S-(1,2-dichlorovinyl)cysteine affects the susceptibility to Lipopolysaccharides] which results in increased expression of UST mRNA (PMID 35811015)
- [S-(1,2-dichlorovinyl)cysteine affects the susceptibility to Lipopolysaccharides] which results in increased expression of UTS2R mRNA (PMID 35811015)
- [S-(1,2-dichlorovinyl)cysteine co-treated with Lipopolysaccharides] results in decreased expression of UTS2R mRNA (PMID 35811015)
- S-(1,2-dichlorovinyl)cysteine inhibits the reaction [Lipopolysaccharides results in decreased expression of UVRAG-DT mRNA] (PMID 35811015)
- [S-(1,2-dichlorovinyl)cysteine affects the susceptibility to Lipopolysaccharides] which results in increased expression of VAMP1 mRNA (PMID 35811015)
- [S-(1,2-dichlorovinyl)cysteine affects the susceptibility to Lipopolysaccharides] which results in increased expression of VASH1 mRNA (PMID 35811015)
- [S-(1,2-dichlorovinyl)cysteine co-treated with Lipopolysaccharides] results in decreased expression of VASH1 mRNA (PMID 35811015)
- [S-(1,2-dichlorovinyl)cysteine affects the susceptibility to Lipopolysaccharides] which results in increased expression of VASH2 mRNA (PMID 35811015)
- [S-(1,2-dichlorovinyl)cysteine affects the susceptibility to Lipopolysaccharides] which results in increased expression of VAT1L mRNA (PMID 35811015)
- [S-(1,2-dichlorovinyl)cysteine co-treated with Lipopolysaccharides] results in decreased expression of VAT1L mRNA (PMID 35811015)
- S-(1,2-dichlorovinyl)cysteine inhibits the reaction [Lipopolysaccharides results in increased expression of VCAM1 mRNA] (PMID 35811015)
